NSF
Organism: Homo sapiens

Complexes listed under this subunit:
PTPN9, NSF [PDB; PDB:6kzq]
HT_DM_Cluster153: ABCB7, F10, SLC4A2, F7, NSF, SLC4A3, PRSS53, SLC4A8, PRSS36, SLC4A10, SLC4A9, SLC4A5, SLC4A7, SLC4A4 [Compleat; PMID 22036573]